PLEKHA4 (pleckstrin homology domain containing, family A (phosphoinositide binding specific) member 4)
Signalling relations curated in SPIKE. Organism: Homo sapiens.

- Interacts with: KAT5 (IP) [PMID 16169070]; EEF1G (IP) [PMID 16169070]; RIF1 (Y2H) [PMID 17145710]; LRIF1 (Y2H) [PMID 16169070]; SETDB1 (IP) [PMID 16169070]